Relations of Homo sapiens RHOA in PhosphoSitePlus, through Pathway Commons

RHOA has its phosphorylation controlled by MAPK3 [PMID 26816343]; MET [PMID 28712859, 31056743, 31973815, 33388549, 38113333, 38136210]; PRKACA [PMID 11162591, 12654918, 15890975, 16109481, 19470783, 19737918 and 7 more]; PRKG1 [PMID 11162591, 12654918, 15890975, 16109481, 19470783, 19737918 and 7 more]; SRC [PMID 20736484, 23027962, 25884760].
RHOA has its state changed by MET [PMID 1374684, 1381348, 2466336, 2833705, 7479768, 7543144 and 191 more]; SRC [PMID 1374684, 1381348, 2466336, 2833705, 7479768, 7543144 and 208 more].